Pathway: (R)-pantothenate biosynthesis
Organism: Ruminiclostridium cellulolyticum (strain ATCC 35319 / DSM 5812 / JCM 6584 / H10) (Clostridium cellulolyticum)

Class: Cofactor biosynthesis

Sub-pathway: beta-alanine from L-aspartate
Step 1 of 1: Aspartate 1-decarboxylase, gene panD (Ccel_1785), UniProt B8I2Z2, EC 4.1.1.11
  L-aspartate + H(+) = beta-alanine + CO2 [RHEA:19497]
  Cofactors: pyruvate
  Location: Cytoplasm
  Function: Catalyzes the pyruvoyl-dependent decarboxylation of aspartate to produce beta-alanine.
  Evidence for the pathway: by sequence model

Sub-pathway: (R)-pantothenate from (R)-pantoate and beta-alanine
Step 1 of 1: Pantothenate synthetase, gene panC (Ccel_1786), UniProt B8I2Z3, EC 6.3.2.1
  (R)-pantoate + beta-alanine + ATP = (R)-pantothenate + AMP + diphosphate + H(+) [RHEA:10912]
  Location: Cytoplasm
  Evidence for the pathway: by sequence model
